chrebp regulation by carbohydrates and camp

Organism: Homo sapiens
Source: BioCarta (as imported by the Pathway Interaction Database) chrebppathway

Steps (the source gives no order; links and order are inferred where one step's product is used by another):

Step 1. Complex assembly
Reaction: GPCR/g-alpha-s/g-beta/g-gamma/GDP + Ligand → Ligand/GPCR/g-beta/g-gamma + G-alpha-s/GTP
Where:
  GPCR/g-alpha-s/g-beta/g-gamma/GDP = complex of G-gamma (GNGT1), G-alpha-S (GNAS), G-protein Receptor, G-beta (GNB1), guanosine diphosphate
  G-protein Receptor = any of 5HT2c (HTR2C), Angiotensin R (AGTR2), ADRA1B, CCR5, AchR-M1 (CHRM1), EP1R (PTGER1), P2Y2 (P2RY2), CCR3, Endothelin receptor, CXCR4, FPR1, B2AR (ADRB2)
  Endothelin receptor = any of Endothelin receptor type B (EDNRB), Endothelin receptor type A (EDNRA)
  Ligand = any of MIP-1beta (CCL4), NT (neurotransmitter), ET-1 (EDN1), gp120 (155971), CPI-17 activating receptor ligand, Epinephrine, Angiotensin II (AGT), fMLP, thrombofort (F2), SDF-1 (CXCL12), EOTAXIN (CCL11), Forskolin, befar (tn), Beta-adrenergic agonists
  Ligand/GPCR/g-beta/g-gamma = complex of Ligand, G-gamma (GNGT1), G-protein Receptor, G-beta (GNB1)
  G-alpha-s/GTP = complex of G-alpha-S (GNAS), gtp
Next: step 2

Step 2.
Reaction: 3',5'-cyclic amp synthetase (ADCY1) → 3',5'-cyclic amp synthetase (ADCY1) {active}
Catalysed by: G-alpha-s/GTP
Next: step 3

Step 3.
Reaction: atp → cyclic amp
Catalysed by: 3',5'-cyclic amp synthetase (ADCY1) {active}
Next: step 4

Step 4.
Reaction: PKA → PKA {active}
Compartment: cytoplasm
Catalysed by: cyclic amp
Where:
  PKA = complex of PKA catalytic gamma (PRKACG), PKA regulatory type II beta (PRKAR2B), PKA regulatory type I beta (PRKAR1B), PKA catalytic beta (PRKACB), PKA regulatory type II alpha (PRKAR2A), PKA regulatory type I alpha (PRKAR1A)
  PKA {active} = complex of PKA catalytic gamma (PRKACG), PKA regulatory type II beta (PRKAR2B), PKA regulatory type I beta (PRKAR1B), PKA catalytic beta (PRKACB), PKA regulatory type II alpha (PRKAR2A), PKA regulatory type I alpha (PRKAR1A)
Next: step 10, step 5

Step 5. Transport
Reaction: PKA {active} [cytoplasm] → PKA {active} [nucleus]
Next: step 18

Step 6. Transport
Reaction: glucose [extracellular region] → glucose [cytoplasm]
Next: step 7

Step 7.
Reaction: glucose [cytoplasm] → xylulose-5-phosphate
Next: step 12, step 8

Step 8.
Reaction: PP2A (PPP2R5D) → PP2A (PPP2R5D) {active}
Catalysed by: xylulose-5-phosphate
Next: step 9

Step 9.
Reaction: chREBP (MLXIPL) {inactive} → chREBP (MLXIPL)
Compartment: cytoplasm
Catalysed by: PP2A (PPP2R5D) {active}
Next: step 11, step 10

Step 10.
Reaction: chREBP (MLXIPL) → chREBP (MLXIPL) {inactive}
Compartment: cytoplasm
Catalysed by: PKA {active}
Next: step 9

Step 11. Transport
Reaction: chREBP (MLXIPL) [cytoplasm] → chREBP (MLXIPL) [nucleus]
Next: step 17

Step 12.
Reaction: PP2A (PPP2R5D) → PP2A (PPP2R5D) {active}
Compartment: nucleus
Catalysed by: xylulose-5-phosphate
Next: step 17

Step 13. Transport
Reaction: fatty acid [extracellular region] → fatty acid [cytoplasm]
Next: step 14

Step 14.
Reaction: coa-sh + fatty acid [cytoplasm] + atp → adenosine 5'-phosphate + diphosphate + acyl-coa
Catalysed by: ACoAS
Where:
  ACoAS = any of fatty acid activating enzyme (ACSM1), Lipidosin (ACSBG1)
Next: step 15

Step 15.
Reaction: AMPK → AMPK {active}
Catalysed by: adenosine 5'-phosphate
Where:
  AMPK = complex of protein kinase AMP-activated beta 1 non-catalytic subunit (PRKAB1), protein kinase AMP-activated beta 2 non-catalytic subunit (PRKAB2), protein kinase AMP-activated alpha 2 catalytic subunit (PRKAA2), protein kinase AMP-activated gamma 2 non-catalytic subunit (PRKAG2), protein kinase AMP-activated alpha 1 catalytic subunit (PRKAA1), PKA non-catalytic gamma (PRKAG1)
  AMPK {active} = complex of protein kinase AMP-activated beta 1 non-catalytic subunit (PRKAB1), protein kinase AMP-activated beta 2 non-catalytic subunit (PRKAB2), protein kinase AMP-activated alpha 2 catalytic subunit (PRKAA2), protein kinase AMP-activated gamma 2 non-catalytic subunit (PRKAG2), protein kinase AMP-activated alpha 1 catalytic subunit (PRKAA1), PKA non-catalytic gamma (PRKAG1)
Next: step 16

Step 16.
Reaction: chREBP (MLXIPL) {active} → chREBP (MLXIPL)
Compartment: nucleus
Catalysed by: AMPK {active}
Next: step 17

Step 17.
Reaction: chREBP (MLXIPL) → chREBP (MLXIPL) {active}
Compartment: nucleus
Catalysed by: PP2A (PPP2R5D) {active}
Next: step 18, step 16, step 19

Step 18.
Reaction: chREBP (MLXIPL) {active} → chREBP (MLXIPL)
Compartment: nucleus
Catalysed by: PKA {active}
Next: step 17

Step 19. Gene expression
Product: pyruvic kinase (PKLR)
Positive regulators: chREBP (MLXIPL) {active} [nucleus]

Members (41): 155971, ACSBG1, ACSM1, ADCY1, ADRA1B, ADRB2, AGT, AGTR2, CCL11, CCL4, CCR3, CCR5, CHRM1, CXCL12, CXCR4, EDN1, EDNRA, EDNRB, F2, FPR1, GNAS, GNB1, GNGT1, HTR2C, MLXIPL, P2RY2, PKLR, PPP2R5D, PRKAA1, PRKAA2, PRKAB1, PRKAB2, PRKACB, PRKACG, PRKAG1, PRKAG2, PRKAR1A, PRKAR1B, PRKAR2A, PRKAR2B, PTGER1